Possible Homo sapiens genes, matched automatically to the figure's text: PRKACB, PRKCA, NGF, BDNF, NTF3, MPI, EGF, GRB2, SRF, MOS, FLNA, CRK, JUND, TNF, TRAF2, DAXX, MAX, CD14, TAB2, ECSIT, CDC25B, TAOK2, NLK

Caption: P-values for testing association of the genes within the MAPK signaling pathway with RA in WTCCC studies. Blocks including significant genes are in red color, blocks including mild significant genes are in light red color and blocks including no significant genes are in green color.
Paper: Genome-wide gene and pathway analysis. Li Luo, et al. Eur J Hum Genet. 2010 Sep;18(9):1045-1053. PMC2924916, Figure 2
Pathway figure: P-values for testing association of the genes within the MAPK signaling pathway with RA in WTCCC studies
